Pathway: fatty acid biosynthesis
Organism: Escherichia fergusonii (strain ATCC 35469 / DSM 13698 / CCUG 18766 / IAM 14443 / JCM 21226 / LMG 7866 / NBRC 102419 / NCTC 12128 / CDC 0568-73)

Class: Lipid metabolism

Member: 3-hydroxydecanoyl-[acyl-carrier-protein] dehydratase, gene fabA (EFER_1091), UniProt B7LNW4, EC 4.2.1.59, 5.3.3.14
  a (3R)-hydroxyacyl-[ACP] = a (2E)-enoyl-[ACP] + H2O [RHEA:13097]
  (3R)-hydroxydecanoyl-[ACP] = (2E)-decenoyl-[ACP] + H2O [RHEA:41860]
  (2E)-decenoyl-[ACP] = (3Z)-decenoyl-[ACP] [RHEA:23568]
  Location: Cytoplasm
  Evidence for the pathway: by sequence model
